Multifunctionality of Man-HA-MnO2 NPsaaMnO2 particles (~15 nm) are entrapped in hyaluronic acid (HA) with mannan molecules attached
PMC5242343
